MNXR117301: 3'-momoiodothyronine 3'-deiodinase

Reaction: L-thyronine (MNXM13043) + iodide (MNXM1371248) + Acceptor (MNXM8975) = 3'-iodo-L-thyronine (MNXM1371319) + a reduced two electron carrier (MNXM36)
Not balanced or not checked.

The same reaction in each source database:
- MetaCyc RXN-12033 (3'-momoiodothyronine 3'-deiodinase): 3'-monoiodothyronine + a reduced two electron carrier => L-thyronine + an oxidized electron carrier + iodide + H+
- ModelSEED rxn22330 (3'-momoiodothyronine 3'-deiodinase; RXN-12033.c): 3'-T1 + Donor-H2 = H+ + I- + Acceptor + 4-(4-hydroxyphenoxy)-L-phenylalanine
